GPT2 (SGD:S000001775)
Organism: Saccharomyces cerevisiae S288C
Type: Gene Ontology causal activity model

Annotated activities:
- GPT2 has glycerol-3-phosphate O-acyltransferase activity [mutant phenotype: PMID 11544256]
- GPT2 has glycerone-phosphate O-acyltransferase activity [direct assay: PMID 11544256]
- GPT2 acts in regulation of triglyceride metabolic process [mutant phenotype: PMID 31421179]
- GPT2 acts in phospholipid biosynthetic process [direct assay: PMID 11544256]
Other statements:
- GPT2 (located in cytoplasm) [high throughput direct assay: PMID 11914276]
- GPT2 (located in endoplasmic reticulum) [high throughput direct assay: PMID 26928762]
- GPT2 (located in lipid droplet) [direct assay: PMID 22267742]